MNXR130791: reaction in the MetaNetX namespace

Reaction: Benzyloxycarbonyl-Leu-Leu-Arg (MNXM167219) + coumarin 120 (MNXM16857) = Benzyloxycarbonyl-Leu-Leu-Arg-7-Amino-4-methylcoumarin (MNXM167220) + H2O (WATER)
Not balanced or not checked.
Compounds:
- Benzyloxycarbonyl-Leu-Leu-Arg (MNXM167219; sabiorkM:26982)
- coumarin 120 (MNXM16857; chebi:51771), C10H9NO2, charge 0, SMILES CC1=CC(=O)OC2=CC(N)=CC=C12
- Benzyloxycarbonyl-Leu-Leu-Arg-7-Amino-4-methylcoumarin (MNXM167220; sabiorkM:26983)
- H2O (WATER; mnx:WATER), H2O, charge 0, SMILES [H]O[H]
EC numbers: 3.4.22

The same reaction in each source database:
- SABIO-RK 11782: H2O + Benzyloxycarbonyl-Leu-Leu-Arg-7-Amino-4-methylcoumarin = NH2Mec + Benzyloxycarbonyl-Leu-Leu-Arg
